Everolimus
Homo sapiens, Comparative Toxicogenomics Database, MeSH D000068338

Everolimus results in decreased expression of protein:
- CCNA2, CCND3 (PMID 16856892)
- CCND1, CCND2 (PMID 16033851)
- NOS3, SIRT1 (PMID 19520256)
- RHOA, VIM (PMID 28258630)
- BIRC5 (PMID 21601561)

Everolimus results in decreased phosphorylation of protein:
- EIF4EBP1, RB1 (PMID 16856892)
- AKT1 (PMID 22885370)
- MTOR (PMID 37739323)
- RPS6 (PMID 16033851)

Everolimus results in decreased activity of protein:
- CES1, CES2 (PMID 24727322)
- ABCB11 (PMID 23956101)
- MTOR (PMID 16033851)

Everolimus results in increased phosphorylation of protein:
- AKT1, EIF4E (PMID 16033851)
- AKT2, AKT3 (PMID 37739323)

Everolimus results in increased expression of protein:
- EGFR, IGF1R (PMID 28711525)
- CDH1 (PMID 28258630)
- MYC (PMID 25537515)

Everolimus results in increased expression of mRNA:
- EGFR, IGF1R (PMID 28711525)

Everolimus results in decreased expression of protein modified form:
- PTK2, SRC (PMID 28258630)

Everolimus results in increased cleavage of protein:
- CASP3 (PMID 15940265)

Everolimus results in decreased activity of:
- MTOR (PMID 21622721)

Interactions in context:
- ABCB1 polymorphism affects the susceptibility to Everolimus (PMID 27169792)
- Everolimus promotes the reaction [platycodin D results in decreased expression of BIRC5 protein] (PMID 28711525)
- navitoclax promotes the reaction [Everolimus results in decreased expression of BIRC5 protein] (PMID 28947240)
- platycodin D promotes the reaction [Everolimus results in decreased expression of BIRC5 protein] (PMID 28711525)
- [MYC protein results in decreased susceptibility to Everolimus] promotes the reaction [BRD4 protein binds to MYC gene] (PMID 25537515)
- [Letrozole co-treated with Everolimus] results in decreased expression of CCND1 protein (PMID 16033851)
- [Letrozole co-treated with Everolimus] results in decreased expression of CCND2 protein (PMID 16033851)
- platycodin D inhibits the reaction [Everolimus results in increased expression of EGFR protein] (PMID 28711525)
- Everolimus inhibits the reaction [Estradiol results in decreased phosphorylation of EIF4E protein] (PMID 16033851)
- Everolimus inhibits the reaction [Estradiol results in increased phosphorylation of and results in decreased activity of EIF4EBP1 protein] (PMID 16033851)
- Everolimus promotes the reaction [platycodin D results in decreased phosphorylation of EIF4EBP1 protein] (PMID 28711525)
- Everolimus results in increased phosphorylation of and results in decreased activity of EIF4EBP1 protein (PMID 16033851)
- [Letrozole co-treated with Everolimus] results in increased phosphorylation of and results in decreased activity of EIF4EBP1 protein (PMID 16033851)
- platycodin D promotes the reaction [Everolimus results in decreased phosphorylation of EIF4EBP1 protein] (PMID 28711525)
- Everolimus inhibits the reaction [Estradiol results in increased phosphorylation of EIF4G1 protein] (PMID 16033851)
- Everolimus promotes the reaction [TNF protein results in increased expression of F3 protein] (PMID 19567381)
- platycodin D inhibits the reaction [Everolimus results in increased expression of IGF1R protein] (PMID 28711525)
- Everolimus promotes the reaction [Tretinoin results in increased expression of ITGAM protein] (PMID 29743969)
- Everolimus promotes the reaction [N-((1R,2S)-2-hydroxy-1-hydroxymethyl-2-(2-tridecyl-1-cyclopropenyl)ethyl)octanamide results in increased expression of and results in increased lipidation of MAP1LC3B protein] (PMID 32397857)
- Everolimus inhibits the reaction [4-cresol results in increased expression of MMP9 protein] (PMID 30910523)
- [Everolimus co-treated with Y 27632] inhibits the reaction [4-cresol results in increased phosphorylation of MTOR protein] (PMID 30910523)
- Everolimus inhibits the reaction [4-cresol results in increased phosphorylation of MTOR protein] (PMID 30910523)
- Everolimus inhibits the reaction [Androstenedione affects the activity of MTOR protein] (PMID 16033851)
- Everolimus inhibits the reaction [Estradiol affects the activity of MTOR protein] (PMID 16033851)
- Everolimus inhibits the reaction [MTOR results in decreased susceptibility to Trabectedin] (PMID 21622721)
- [Letrozole co-treated with Everolimus] inhibits the reaction [Androstenedione affects the activity of MTOR protein] (PMID 16033851)
- MYC protein results in decreased susceptibility to Everolimus (PMID 25537515)
- Aspirin inhibits the reaction [Everolimus results in decreased expression of NOS3 protein] (PMID 19520256)
- Cilostazol inhibits the reaction [Everolimus results in decreased expression of NOS3 protein] (PMID 19520256)
- [navitoclax co-treated with Everolimus] results in increased cleavage of PARP1 protein (PMID 28947240)
- Everolimus results in decreased phosphorylation of and affects the activity of RB1 protein (PMID 16033851)
- [Letrozole co-treated with Everolimus] results in decreased phosphorylation of and affects the activity of RB1 protein (PMID 16033851)
- [Everolimus co-treated with Y 27632] inhibits the reaction [4-cresol results in increased expression of RHOA protein] (PMID 30910523)
- Everolimus inhibits the reaction [Estradiol results in increased phosphorylation of RPS6 protein] (PMID 16033851)
- [Letrozole co-treated with Everolimus] results in decreased phosphorylation of RPS6 protein (PMID 16033851)
- Everolimus inhibits the reaction [Estradiol results in increased phosphorylation of RPS6KB1 protein] (PMID 16033851)
- Everolimus inhibits the reaction [TNF protein results in increased phosphorylation of RPS6KB1 protein] (PMID 19567381)
- Aspirin inhibits the reaction [Everolimus results in decreased expression of SIRT1 protein] (PMID 19520256)
- Cilostazol inhibits the reaction [Everolimus results in decreased expression of SIRT1 protein] (PMID 19520256)

Effects on cell and tissue processes:
- Everolimus results in increased activation of protein kinase B activity, in Retinal Pigment Epithelium, Cell Line (PMID 24386346)
- [Everolimus co-treated with Chloroquine] results in increased apoptotic process, in Brain, Cell Line, Tumor (PMID 23151917)
- Everolimus results in increased apoptotic process, in Umbilical Veins, Endothelial Cells, Cells, Cultured (PMID 15940265)
- [navitoclax co-treated with Everolimus] results in increased apoptotic process, in MCF-7 Cells (PMID 28947240)
- Everolimus results in decreased cell cycle, in B-Lymphocytes, Cell Line, Tumor (PMID 16856892)
- Everolimus results in increased cell death, in B-Lymphocytes, Cell Line, Tumor (PMID 16856892)
- [navitoclax co-treated with Everolimus] results in increased cell death, in MCF-7 Cells (PMID 28947240)
- [platycodin D results in increased susceptibility to Everolimus] which results in increased cell death, in A549 Cells (PMID 28711525)
- [platycodin D results in increased susceptibility to Everolimus] which results in increased cell death, in Lung, Cell Line, Tumor (PMID 28711525)
- Everolimus results in decreased cell population proliferation, in Pancreas, Cell Line, Tumor (PMID 19917848)
- Everolimus results in decreased cell population proliferation, in Breast, Cell Line, Tumor (PMID 25537515)
- Everolimus results in decreased cell population proliferation, in MCF-7 Cells (PMID 25537515)
- Everolimus results in decreased cell population proliferation, in Brain, Cell Line, Tumor (PMID 27388964)
- Everolimus results in decreased cell population proliferation, in A549 Cells (PMID 28711525)
- Everolimus results in decreased cell population proliferation, in Lung, Cell Line, Tumor (PMID 28711525)
- (+)-JQ1 compound promotes the reaction [Everolimus results in decreased cell population proliferation], in Breast, Cell Line, Tumor (PMID 25537515)
- (+)-JQ1 compound promotes the reaction [Everolimus results in decreased cell population proliferation], in MCF-7 Cells (PMID 25537515)
- [OTX015 co-treated with Everolimus] results in decreased cell population proliferation, in Brain, Cell Line, Tumor (PMID 27388964)
- [platycodin D results in increased susceptibility to Everolimus] which results in decreased cell population proliferation, in A549 Cells (PMID 28711525)
- [platycodin D results in increased susceptibility to Everolimus] which results in decreased cell population proliferation, in Lung, Cell Line, Tumor (PMID 28711525)
- Everolimus promotes the reaction [N-((1R,2S)-2-hydroxy-1-hydroxymethyl-2-(2-tridecyl-1-cyclopropenyl)ethyl)octanamide results in decreased cellular metabolic process], in Pancreas, Cell Line, Tumor (PMID 32397857)
- Everolimus promotes the reaction [N-((1R,2S)-2-hydroxy-1-hydroxymethyl-2-(2-tridecyl-1-cyclopropenyl)ethyl)octanamide results in decreased cellular metabolic process], in A549 Cells (PMID 32397857)
- Aspirin inhibits the reaction [Everolimus results in increased cellular senescence], in Umbilical Veins, Endothelial Cells, Cells, Cultured (PMID 19520256)
- Cilostazol inhibits the reaction [Everolimus results in increased cellular senescence], in Umbilical Veins, Endothelial Cells, Cells, Cultured (PMID 19520256)
- Everolimus results in increased cellular senescence, in Umbilical Veins, Endothelial Cells, Cells, Cultured (PMID 19520256)
- [Resveratrol co-treated with SIRT1 protein] inhibits the reaction [Everolimus results in increased cellular senescence], in Umbilical Veins, Endothelial Cells, Cells, Cultured (PMID 19520256)
- (+)-JQ1 compound inhibits the reaction [[MYC protein results in decreased susceptibility to Everolimus] which results in increased histone H3-K27 acetylation], in MCF-7 Cells (PMID 25537515)
- [MYC protein results in decreased susceptibility to Everolimus] which results in increased histone H3-K27 acetylation, in MCF-7 Cells (PMID 25537515)
- Everolimus results in increased negative regulation of cell migration, in Kidney, Cell Line, Tumor (PMID 28258630)
- [Everolimus results in increased negative regulation of extracellular matrix disassembly] which results in increased negative regulation of cell motility, in Kidney, Cell Line, Tumor (PMID 28258630)
- Everolimus results in increased negative regulation of epithelial to mesenchymal transition, in Kidney, Cell Line, Tumor (PMID 28258630)
- Everolimus results in increased negative regulation of extracellular matrix disassembly, in Kidney, Cell Line, Tumor (PMID 28258630)
- Everolimus promotes the reaction [Tretinoin results in increased neutrophil differentiation], in HL-60 Cells (PMID 29743969)
- [abemaciclib co-treated with Everolimus] results in increased positive regulation of cell death, in Cell Line, Tumor (PMID 26909611)
- Everolimus results in increased positive regulation of cell death, in Retinal Pigment Epithelium, Cell Line (PMID 24386346)
- Everolimus results in increased protein lipidation, in Brain, Cell Line, Tumor (PMID 23151917)
- [platycodin D results in increased susceptibility to Everolimus] which affects regulation of mitochondrial membrane potential, in A549 Cells (PMID 28711525)
- [platycodin D results in increased susceptibility to Everolimus] which affects regulation of mitochondrial membrane potential, in Lung, Cell Line, Tumor (PMID 28711525)
- [Everolimus co-treated with Y 27632] inhibits the reaction [4-cresol results in increased wound healing, spreading of cells], in Urinary Bladder, Cell Line, Tumor (PMID 30910523)
- Everolimus inhibits the reaction [4-cresol results in increased wound healing, spreading of cells], in Urinary Bladder, Cell Line, Tumor (PMID 30910523)
